hsa-miR-135b-3p
Organism: Homo sapiens
Identifier: MIMAT0004698

Regulation collected from pathway and interaction resources:
- FOXM1 (Forkhead box protein M1) induces transcription of hsa-miR-135b-3p [TransmiR; PMID 21888875]
- HSF1 (Heat shock factor protein 1) induces transcription of hsa-miR-135b-3p [TransmiR; PMID 25537516]
- JUN (Transcription factor Jun) induces transcription of hsa-miR-135b-3p [TransmiR; PMID 24631529]
- JUNB (Transcription factor JunB) induces transcription of hsa-miR-135b-3p [TransmiR; PMID 24631529]
- PAX6 (Paired box protein Pax-6) induces transcription of hsa-miR-135b-3p [TransmiR; PMID 24802670]
- SOX2 (Transcription factor SOX-2) induces transcription of hsa-miR-135b-3p [TransmiR; PMID 25156079]
- STAT3 (Signal transducer and activator of transcription 3) induces transcription of hsa-miR-135b-3p [TransmiR; PMID 22042699]